Organism: Saccharomyces cerevisiae (strain ATCC 204508 / S288c) (Baker's yeast)

Sub-pathway: L-glutamate from L-proline
Step 1 of 2: Proline dehydrogenase, mitochondrial, gene PUT1 (YLR142W), UniProt P09368, EC 1.5.5.2
  L-proline + a quinone = (S)-1-pyrroline-5-carboxylate + a quinol + H(+) [RHEA:23784]
  Cofactors: FAD
  Location: Mitochondrion matrix
Step 2 of 2: Delta-1-pyrroline-5-carboxylate dehydrogenase, mitochondrial, gene PUT2 (YHR037W), UniProt P07275, EC 1.2.1.88
  L-glutamate 5-semialdehyde + NAD(+) + H2O = L-glutamate + NADH + 2 H(+) [RHEA:30235]
  Location: Mitochondrion inner membrane

Pathway: L-proline degradation into L-glutamate (amino-acid degradation) in Saccharomyces cerevisiae (strain ATCC 204508 / S288c) (Baker's yeast).
